EC 4.2.1.95, kievitone hydratase (SABIO-RK enzyme)
Other names: kievitone-hydrate hydro-lyase (kievitone-forming); KHase; kievitone-hydrate hydro-lyase
Class: Lyases > Carbon-oxygen lyases > Hydro-lyases

Reactions measured:
- Kievitone hydrate <-> H2O + Kievitone
- H2O + Xanthohumol <-> Xanthohumol hydrate